Pathway figure: Ethylene biosynthetic pathway
Paper: 1-Aminocyclopropane-1-carboxylic acid as a signalling molecule in plants. Gyeong Mee Yoon, et al. AoB Plants. 2013;5:plt017. PMC4104647, Figure 1
Automatic matches of the figure's words to Homo sapiens gene names (unchecked): ACACB, ACACA

Caption: Ethylene biosynthetic pathway. The enzymes catalysing each step are shown above the arrows. In addition to its role in ethylene biosynthesis, AdoMet serves as a precursor for polyamine biosynthesis. The MTA product of ACS is recycled back to methionine via the Yang cycle. AdoMet, S-adenosyl-methionine; Met, methionine; ACC, 1-aminocyclopropane-1-carboxylic acid; MTA, methylthioadenine.
